Pathway figure: Yap sustains gastric cancer migration and viability via mitophagy
Paper: Yap regulates gastric cancer survival and migration via SIRT1/Mfn2/mitophagy. Hongzhu Yan, et al. Oncol Rep. 2018 Apr;39(4):1671-1681. PMC5868403, F6
Candidate Homo sapiens genes, from OCR of the figure and alias matching: YAP1, SIRT1, MFN2, DAND5

Caption: Yap sustains gastric cancer migration and viability via mitophagy. Yap activates SIRT1 which enhances the mitophagy receptor Mfn2 expression, strongly maintaining mitophagy activity. Mitophagy blocks the caspase-9 apoptotic pathway, abates cellular oxidative and prevents mitochondrial function. These protective effects of Yap/SIRT1/Mfn2 contribute to cell survival and migration. Yap, Yes-associated protein; Mfn2, mitofusin 2; SIRT1, Sirtuin 1
